Reaction: H(+) (MNXM1) + (+)-alpha-tocopherol (MNXM2741) + O2 (MNXM735438) + NADPH (MNXM738702) = NADP(+) (MNXM5) + 13-hydroxy-alpha-tocopherol (MNXM9688) + H2O (WATER)
Mass and charge balanced.

The same reaction in each source database:
- BiGG: H2O H2O + Nicotinamide adenine dinucleotide phosphate + 13'-hydroxy-alpha-tocopherol = H+ + Nicotinamide adenine dinucleotide phosphate - reduced + O2 O2 + Alpha-Tocopherol
- ModelSEED: NADPH + O2 + H+ + Vitamin E = H2O + NADP + 13'-OH-alpha-tocopherol
- VMH: O2 + h + Nicotinamide adenine dinucleotide phosphate - reduced + (+)-alpha-tocopherol => Water + Nicotinamide adenine dinucleotide phosphate + 13-hydroxy-alpha-tocopherol

Names: RE2387; alpha-tocopherol omega-hydroxylase; RXN-11003.c; RXN-11003.v
EC numbers: 1.14.13.30 (Transferred entry: 1.14.14.94)
Source identifiers: BiGG RE2387C, BiGG RE2387R, ModelSEED rxn21302, ModelSEED rxn21303, VMH RE2387C, VMH RE2387R
MetaNetX MNXR146285
